USP2 (ubiquitin specific peptidase 2)
Signalling relations curated in SPIKE. Organism: Homo sapiens.

Interacts with: TRAF2 (IP) [PMID 16189514, 16713569]; KRT15 (IP) [PMID 16189514]; BEGAIN (Y2H) [PMID 16189514]; MDM2 [PMID 17290220]; NFKB2 [PMID 14743216]; HOOK2 (IP) [PMID 16189514]; BEND5 (Y2H) [PMID 16189514, 17145710]; CCDC85B (Y2H) [PMID 16189514]